Disease: Retinitis pigmentosa with skeletal anomalies
KEGG disease H02422
Category: Congenital malformation

Retinitis pigmentosa with skeletal anomalies (RPSKA) is a rare autosomal recessive syndrome characterized by retinal degeneration, brachydactyly, craniofacial abnormalities, short stature, and neurological defects. It has been reported that defects in spliceosome-associated protein CWC27 are associated with a spectrum of disease phenotypes ranging from isolated retinitis pigmentosa to severe syndromic forms.

[Genes]
- CWC27 (CWC27 spliceosome associated cyclophilin)

[Classification]
- Human diseases in ICD-11 classification > 20 Developmental anomalies > Multiple developmental anomalies or syndromes > LD21  Syndromes with eye anomalies as a major feature

[Cross-references]
- ICD-11: LD21.Y
- OMIM: 250410

[References]
- Phillips CI et al. Retinitis pigmentosa, metaphyseal chondrodysplasia, and brachydactyly: an affected brother and sister. J Med Genet 18:46-9 (1981) PMID:7252997
- Xu M et al. Mutations in the Spliceosome Component CWC27 Cause Retinal Degeneration with or without Additional Developmental Anomalies. Am J Hum Genet 100:592-604 (2017) doi:10.1016/j.ajhg.2017.02.008
